Dietary Fats (part 19 of 22)
Rattus norvegicus, Comparative Toxicogenomics Database, MeSH D004041

- Selenium inhibits the reaction [[Dietary Fats co-treated with Cholesterol] results in increased positive regulation of necrotic cell death], in Hippocampus, Pyramidal Cells (PMID 30695686)
- [Dietary Fats co-treated with Cholesterol] results in increased positive regulation of neuron death, in Frontal Lobe (PMID 30695686)
- Selenium inhibits the reaction [[Dietary Fats co-treated with Cholesterol] results in increased positive regulation of neuron death], in Frontal Lobe (PMID 30695686)
- Dietary Fats promotes the reaction [Ceruletide results in increased positive regulation of NIK/NF-kappaB signaling], in Pancreas (PMID 26873426)
- Dietary Fats promotes the reaction [[Ceruletide results in increased positive regulation of NIK/NF-kappaB signaling] which affects the localization of RELA protein], in Pancreas (PMID 26873426)
- Quercetin inhibits the reaction [Dietary Fats promotes the reaction [Ceruletide results in increased positive regulation of NIK/NF-kappaB signaling]], in Pancreas (PMID 26873426)
- Quercetin inhibits the reaction [Dietary Fats promotes the reaction [[Ceruletide results in increased positive regulation of NIK/NF-kappaB signaling] which affects the localization of RELA protein]], in Pancreas (PMID 26873426)
- cobaltiprotoporphyrin inhibits the reaction [Dietary Fats results in decreased positive regulation of nitric oxide biosynthetic process], in Kidney Glomerulus (PMID 25959017)
- Dietary Fats results in decreased positive regulation of nitric oxide biosynthetic process, in Kidney Glomerulus (PMID 25959017)
- tin protoporphyrin IX inhibits the reaction [cobaltiprotoporphyrin inhibits the reaction [Dietary Fats results in decreased positive regulation of nitric oxide biosynthetic process]], in Kidney Glomerulus (PMID 25959017)
- [Carbamazepine affects the susceptibility to [Dietary Fats co-treated with Streptozocin]] which results in increased positive regulation of organ growth, in Liver (PMID 35786680)
- Carnitine inhibits the reaction [[Dietary Fats co-treated with Fructose] results in increased positive regulation of organ growth], in Liver (PMID 30256492)
- Carnitine inhibits the reaction [[Dietary Fats co-treated with Fructose] results in increased positive regulation of organ growth], in Heart (PMID 30256492)
- [[Dietary Fats co-treated with Carbamazepine] affects the susceptibility to Streptozocin] which results in increased positive regulation of organ growth, in Liver (PMID 35786680)
- [Dietary Fats co-treated with Fructose] results in increased positive regulation of organ growth, in Liver (PMID 30256492)
- [Dietary Fats co-treated with Fructose] results in increased positive regulation of organ growth, in Heart (PMID 30256492)
- [Dietary Fats co-treated with Streptozocin co-treated with Carbamazepine] results in increased positive regulation of organ growth, in Liver (PMID 35786680)
- Dietary Fats results in increased positive regulation of organ growth, in Liver (PMID 26616219, 27551045)
- Dietary Fats results in increased positive regulation of organ growth, in Kidney (PMID 27551045)
- Dietary Fats results in increased positive regulation of organ growth, in Heart (PMID 27551045, 28572628)
- Dietary Fats results in increased positive regulation of organ growth, in Adipose Tissue, White (PMID 27551045)
- Dietary Fats results in increased positive regulation of organ growth, in Pancreas (PMID 28572628)
- Fatty Acids, Omega-3 inhibits the reaction [[Dietary Fats co-treated with Fructose] results in increased positive regulation of organ growth], in Liver (PMID 30256492)
- Fatty Acids, Omega-3 inhibits the reaction [[Dietary Fats co-treated with Fructose] results in increased positive regulation of organ growth], in Heart (PMID 30256492)
- Metformin inhibits the reaction [[Dietary Fats co-treated with Fructose] results in increased positive regulation of organ growth], in Liver (PMID 30256492)
- Metformin inhibits the reaction [[Dietary Fats co-treated with Fructose] results in increased positive regulation of organ growth], in Heart (PMID 30256492)
- Metformin inhibits the reaction [Dietary Fats results in increased positive regulation of organ growth], in Kidney (PMID 27551045)
- Metformin inhibits the reaction [Dietary Fats results in increased positive regulation of organ growth], in Heart (PMID 27551045)
- Metformin inhibits the reaction [Dietary Fats results in increased positive regulation of organ growth], in Liver (PMID 27551045)
- Metformin inhibits the reaction [Dietary Fats results in increased positive regulation of organ growth], in Adipose Tissue, White (PMID 27551045)
- Pregnenolone Carbonitrile promotes the reaction [Dietary Fats results in increased positive regulation of organ growth], in Liver (PMID 26616219)
- Dietary Fats results in increased positive regulation of p38MAPK cascade, in Heart (PMID 30240538)
- Plant Preparations inhibits the reaction [Dietary Fats results in increased positive regulation of p38MAPK cascade], in Heart (PMID 30240538)
- Probucol inhibits the reaction [Dietary Fats results in increased positive regulation of p38MAPK cascade], in Heart (PMID 30240538)
- Dietary Fats results in decreased positive regulation of peptidyl-threonine phosphorylation, in Kidney (PMID 27551045)
- Metformin inhibits the reaction [Dietary Fats results in decreased positive regulation of peptidyl-threonine phosphorylation], in Kidney (PMID 27551045)
- cobaltiprotoporphyrin inhibits the reaction [Dietary Fats results in decreased positive regulation of protein serine/threonine kinase activity], in Kidney Glomerulus (PMID 25959017)
- cobaltiprotoporphyrin inhibits the reaction [Dietary Fats results in decreased positive regulation of protein serine/threonine kinase activity], in Kidney (PMID 22193921)
- Dietary Fats results in decreased positive regulation of protein serine/threonine kinase activity, in Kidney Glomerulus (PMID 25959017)
- Dietary Fats results in decreased positive regulation of protein serine/threonine kinase activity, in Kidney (PMID 22193921)
- stannous mesoporphyrin inhibits the reaction [cobaltiprotoporphyrin inhibits the reaction [Dietary Fats results in decreased positive regulation of protein serine/threonine kinase activity]], in Kidney (PMID 22193921)
- tin protoporphyrin IX inhibits the reaction [cobaltiprotoporphyrin inhibits the reaction [Dietary Fats results in decreased positive regulation of protein serine/threonine kinase activity]], in Kidney Glomerulus (PMID 25959017)
- Dietary Fats promotes the reaction [sodium arsenite results in increased positive regulation of pyroptosis], in Blood Vessels, Endothelium (PMID 38042275)
- cobaltiprotoporphyrin inhibits the reaction [Dietary Fats results in increased positive regulation of reactive oxygen species biosynthetic process], in Kidney Glomerulus (PMID 25959017)
- Dietary Fats analog results in increased positive regulation of reactive oxygen species biosynthetic process, in Hippocampus (PMID 28528080)
- Dietary Fats results in increased positive regulation of reactive oxygen species biosynthetic process, in Kidney Glomerulus (PMID 25959017)
- Dietary Fats results in increased positive regulation of reactive oxygen species biosynthetic process, in Muscle, Skeletal, Mitochondria, Muscle (PMID 25686565)
- Dietary Fats results in increased positive regulation of reactive oxygen species biosynthetic process, in Islets of Langerhans, Mitochondria (PMID 25228148)
- Resveratrol inhibits the reaction [Dietary Fats results in increased positive regulation of reactive oxygen species biosynthetic process], in Muscle, Skeletal, Mitochondria, Muscle (PMID 25686565)
- Resveratrol inhibits the reaction [Dietary Fats results in increased positive regulation of reactive oxygen species biosynthetic process], in Islets of Langerhans, Mitochondria (PMID 25228148)
- tin protoporphyrin IX inhibits the reaction [cobaltiprotoporphyrin inhibits the reaction [Dietary Fats results in increased positive regulation of reactive oxygen species biosynthetic process]], in Kidney Glomerulus (PMID 25959017)
- agomelatine inhibits the reaction [Dietary Fats results in increased positive regulation of response to endoplasmic reticulum stress], in Kidney (PMID 34081941)
- Dietary Fats results in increased positive regulation of response to endoplasmic reticulum stress, in Kidney (PMID 34081941)
- Vildagliptin inhibits the reaction [Dietary Fats results in increased positive regulation of response to endoplasmic reticulum stress], in Kidney (PMID 34081941)
- [Dichlorodiphenyl Dichloroethylene results in increased positive regulation of response to nutrient levels] which results in increased susceptibility to Dietary Fats, in Body Regions (PMID 28572628)
- agomelatine inhibits the reaction [Dietary Fats results in increased positive regulation of response to oxidative stress], in Kidney (PMID 34081941)
- Dietary Fats results in increased positive regulation of response to oxidative stress, in Kidney (PMID 34081941)
- Vildagliptin inhibits the reaction [Dietary Fats results in increased positive regulation of response to oxidative stress], in Kidney (PMID 34081941)
- cobaltiprotoporphyrin inhibits the reaction [Dietary Fats results in increased positive regulation of superoxide anion generation], in Kidney (PMID 22193921)
- Dietary Fats results in increased positive regulation of superoxide anion generation, in Kidney (PMID 22193921)
- Dietary Fats results in increased positive regulation of superoxide anion generation, in Liver (PMID 30643537)
- Plant Extracts inhibits the reaction [Dietary Fats results in increased positive regulation of superoxide anion generation], in Liver (PMID 30643537)
- stannous mesoporphyrin inhibits the reaction [cobaltiprotoporphyrin inhibits the reaction [Dietary Fats results in increased positive regulation of superoxide anion generation]], in Kidney (PMID 22193921)
- Dietary Fats results in decreased positive regulation of superoxide dismutase activity, in Islets of Langerhans (PMID 25228148)
- Dietary Fats results in increased positive regulation of superoxide dismutase activity, in Liver (PMID 31022254)
- Resveratrol inhibits the reaction [Dietary Fats results in decreased positive regulation of superoxide dismutase activity], in Islets of Langerhans (PMID 25228148)
- bisphenol A promotes the reaction [Dietary Fats results in increased positive regulation of systemic arterial blood pressure], in Cardiovascular System (PMID 31489946)
- Dietary Fats affects positive regulation of systemic arterial blood pressure, in Arteries (PMID 22355066)
- Dietary Fats promotes the reaction [bisphenol A results in increased positive regulation of systemic arterial blood pressure], in Cardiovascular System (PMID 31489946)
- Dietary Fats results in increased positive regulation of systemic arterial blood pressure, in Cardiovascular System (PMID 27551045, 31489946)
- Metformin inhibits the reaction [Dietary Fats results in increased positive regulation of systemic arterial blood pressure], in Cardiovascular System (PMID 27551045)
- [Dietary Fats co-treated with Sucrose] results in increased positive regulation of triglyceride biosynthetic process, in Serum (PMID 30461321)
- Dietary Fats results in increased positive regulation of triglyceride biosynthetic process, in Liver (PMID 27133527)
- gamma-sitosterol inhibits the reaction [[Dietary Fats co-treated with Sucrose] results in increased positive regulation of triglyceride biosynthetic process], in Serum (PMID 30461321)
- sarpogrelate inhibits the reaction [Dietary Fats results in increased positive regulation of triglyceride biosynthetic process], in Liver (PMID 27133527)
- Dietary Fats inhibits the reaction [Acetylcholine inhibits the reaction [Phenylephrine results in increased positive regulation of vasoconstriction]], in Aorta, Thoracic (PMID 28946194)
- Dietary Fats promotes the reaction [AGT protein modified form results in increased positive regulation of vasoconstriction], in Aorta, Thoracic (PMID 28946194)
- esculetin inhibits the reaction [Dietary Fats inhibits the reaction [Acetylcholine inhibits the reaction [Phenylephrine results in increased positive regulation of vasoconstriction]]], in Aorta, Thoracic (PMID 28946194)
- esculetin inhibits the reaction [Dietary Fats promotes the reaction [AGT protein modified form results in increased positive regulation of vasoconstriction]], in Aorta, Thoracic (PMID 28946194)
- esculetin inhibits the reaction [[Streptozocin co-treated with Dietary Fats] inhibits the reaction [Acetylcholine inhibits the reaction [Phenylephrine results in increased positive regulation of vasoconstriction]]], in Aorta, Thoracic (PMID 28946194)
- esculetin inhibits the reaction [[Streptozocin co-treated with Dietary Fats] promotes the reaction [AGT protein modified form results in increased positive regulation of vasoconstriction]], in Aorta, Thoracic (PMID 28946194)
- [Streptozocin co-treated with Dietary Fats] inhibits the reaction [Acetylcholine inhibits the reaction [Phenylephrine results in increased positive regulation of vasoconstriction]], in Aorta, Thoracic (PMID 28946194)
- [Streptozocin co-treated with Dietary Fats] promotes the reaction [AGT protein modified form results in increased positive regulation of vasoconstriction], in Aorta, Thoracic (PMID 28946194)
- Dietary Fats promotes the reaction [[Permethrin affects potassium ion homeostasis] which results in increased abundance of Potassium], in Plasma (PMID 34224971)
- [Dietary Fats co-treated with estradiol 3-benzoate] results in decreased prostate gland development, in Prostate (PMID 39368565)
- Diazinon promotes the reaction [Dietary Fats results in increased protein oxidation], in Plasma (PMID 30359674)
- Dietary Fats analog results in increased protein oxidation, in Hippocampus (PMID 28528080)
- Dietary Fats results in increased protein oxidation, in Muscle, Skeletal (PMID 22829583)
- Dietary Fats results in increased protein oxidation, in Plasma (PMID 30359674)
- SOD2 protein inhibits the reaction [Dietary Fats results in increased protein oxidation], in Muscle, Skeletal (PMID 22829583)
- 4-(2-methylthiophenyl)-N-(1,2,3,4-tetrahydronaphthalen-1-yl)-1-piperazinehexanamide inhibits the reaction [[Dietary Fats co-treated with Isoproterenol] results in decreased P-type sodium:potassium-exchanging transporter activity], in Heart (PMID 32329363)
- angelicae sinensis extract inhibits the reaction [Dietary Fats results in decreased P-type sodium:potassium-exchanging transporter activity], in Liver, Mitochondria (PMID 36989710)
- Atorvastatin inhibits the reaction [[Dietary Fats co-treated with Isoproterenol] results in decreased P-type sodium:potassium-exchanging transporter activity], in Heart (PMID 32329363)
- [Dietary Fats co-treated with Isoproterenol] results in decreased P-type sodium:potassium-exchanging transporter activity, in Heart (PMID 32329363)
- Dietary Fats results in decreased P-type sodium:potassium-exchanging transporter activity, in Liver, Mitochondria (PMID 36989710)
- Dietary Fats results in decreased P-type sodium:potassium-exchanging transporter activity, in Heart (PMID 32329363)
- Resveratrol inhibits the reaction [Dietary Fats results in decreased P-type sodium:potassium-exchanging transporter activity], in Liver, Mitochondria (PMID 36989710)
- SB 269970 affects the reaction [4-(2-methylthiophenyl)-N-(1,2,3,4-tetrahydronaphthalen-1-yl)-1-piperazinehexanamide inhibits the reaction [[Dietary Fats co-treated with Isoproterenol] results in decreased P-type sodium:potassium-exchanging transporter activity]], in Heart (PMID 32329363)
- [Dietary Fats co-treated with Ethanol] results in increased reactive nitrogen species metabolic process, in Hippocampus (PMID 30372842)
- [[Dietary Fats co-treated with Ethanol] results in increased reactive nitrogen species metabolic process] which results in increased abundance of Nitrites, in Hippocampus (PMID 30372842)
- Dietary Fats results in increased reactive nitrogen species metabolic process, in Hippocampus (PMID 30372842)
- [Dietary Fats results in increased reactive nitrogen species metabolic process] which results in increased abundance of Nitrites, in Hippocampus (PMID 30372842)
- Melatonin inhibits the reaction [[Dietary Fats co-treated with Ethanol] results in increased reactive nitrogen species metabolic process], in Hippocampus (PMID 30372842)
- Melatonin inhibits the reaction [[[Dietary Fats co-treated with Ethanol] results in increased reactive nitrogen species metabolic process] which results in increased abundance of Nitrites], in Hippocampus (PMID 30372842)
- Melatonin inhibits the reaction [Dietary Fats results in increased reactive nitrogen species metabolic process], in Hippocampus (PMID 30372842)
- Melatonin inhibits the reaction [[Dietary Fats results in increased reactive nitrogen species metabolic process] which results in increased abundance of Nitrites], in Hippocampus (PMID 30372842)
- 6-chloro-2,3,4,9-tetrahydro-1H-carbazole-1-carboxamide inhibits the reaction [[Dietary Fats affects reactive oxygen species biosynthetic process] which results in increased abundance of Reactive Oxygen Species], in Kidney Cortex (PMID 31981641)
- dapagliflozin inhibits the reaction [Dietary Fats results in increased reactive oxygen species biosynthetic process], in Brain, Mitochondria (PMID 28807765)
- Diazinon promotes the reaction [Dietary Fats results in increased reactive oxygen species biosynthetic process], in Plasma (PMID 30359674)
- Dietary Fats affects reactive oxygen species biosynthetic process, in Kidney Cortex (PMID 31981641)
- [Dietary Fats affects reactive oxygen species biosynthetic process] which results in increased abundance of Reactive Oxygen Species, in Kidney Cortex (PMID 31981641)
- Dietary Fats results in increased reactive oxygen species biosynthetic process, in Brain, Mitochondria (PMID 28807765)
- Dietary Fats results in increased reactive oxygen species biosynthetic process, in Plasma (PMID 30359674)
- [Vildagliptin co-treated with dapagliflozin] inhibits the reaction [Dietary Fats results in increased reactive oxygen species biosynthetic process], in Brain, Mitochondria (PMID 28807765)
- Vildagliptin inhibits the reaction [Dietary Fats results in increased reactive oxygen species biosynthetic process], in Brain, Mitochondria (PMID 28807765)
- [Dietary Fats co-treated with Streptozocin] affects reactive oxygen species metabolic process, in Ganglia, Spinal (PMID 35702883)
- [[Dietary Fats co-treated with Streptozocin] affects reactive oxygen species metabolic process] which results in increased abundance of Reactive Oxygen Species, in Ganglia, Spinal (PMID 35702883)
- Dietary Fats results in increased reactive oxygen species metabolic process, in Heart, Mitochondria (PMID 39265715)
- [Dietary Fats results in increased reactive oxygen species metabolic process] which results in increased abundance of Reactive Oxygen Species, in Heart, Mitochondria (PMID 39265715)
- repaglinide analog affects the reaction [[[Dietary Fats co-treated with Streptozocin] affects reactive oxygen species metabolic process] which results in increased abundance of Reactive Oxygen Species], in Ganglia, Spinal (PMID 35702883)
- repaglinide inhibits the reaction [[[Dietary Fats co-treated with Streptozocin] affects reactive oxygen species metabolic process] which results in increased abundance of Reactive Oxygen Species], in Ganglia, Spinal (PMID 35702883)
- Dietary Fats affects regulation of bile acid metabolic process, in Blood, Serum, Liver, Feces (PMID 36106619)
- nuciferine affects the reaction [Dietary Fats affects regulation of bile acid metabolic process], in Blood, Serum, Liver, Feces (PMID 36106619)
- [sodium arsenite co-treated with Dietary Fats] affects regulation of blood pressure, in Blood Vessels (PMID 38042275)
- Butyric Acid inhibits the reaction [[Dietary Fats co-treated with Streptozocin] affects regulation of cell size], in Adipose Tissue, Adipocytes (PMID 27270450)
- [Dietary Fats co-treated with Streptozocin] affects regulation of cell size, in Adipose Tissue, Adipocytes (PMID 27270450)
- Dietary Fats results in increased regulation of cell size, in Hepatocytes (PMID 17876880)
- Metformin inhibits the reaction [[Dietary Fats co-treated with Streptozocin] affects regulation of cell size], in Adipose Tissue, Adipocytes (PMID 27270450)
- Dietary Fats results in decreased regulation of cellular component biogenesis, in Liver, Mitochondria (PMID 22464149)
- Thioctic Acid inhibits the reaction [Dietary Fats results in decreased regulation of cellular component biogenesis], in Liver, Mitochondria (PMID 22464149)
- bisphenol A promotes the reaction [Dietary Fats affects regulation of cholesterol metabolic process], in Blood, Serum (PMID 35945320)
- Dietary Fats affects regulation of cholesterol metabolic process, in Blood, Serum (PMID 35945320, 38216941)
- [[Dietary Fats co-treated with Fructose] affects regulation of cholesterol metabolic process] which results in decreased abundance of Cholesterol, HDL, in Serum (PMID 32547146)
- [[Dietary Fats co-treated with Fructose] affects regulation of cholesterol metabolic process] which results in increased abundance of Cholesterol, in Serum (PMID 32547146)
- [[Dietary Fats co-treated with Fructose] affects regulation of cholesterol metabolic process] which results in increased abundance of Cholesterol, in Liver (PMID 32547146)
- [[Dietary Fats co-treated with Fructose] affects regulation of cholesterol metabolic process] which results in increased abundance of Cholesterol, LDL, in Serum (PMID 32547146)
- Fenofibrate inhibits the reaction [Dietary Fats affects regulation of cholesterol metabolic process], in Blood, Serum (PMID 38216941)
- hugan qingzhi inhibits the reaction [Dietary Fats affects regulation of cholesterol metabolic process], in Blood, Serum (PMID 38216941)
- kukoamine B inhibits the reaction [[[Dietary Fats co-treated with Fructose] affects regulation of cholesterol metabolic process] which results in decreased abundance of Cholesterol, HDL], in Serum (PMID 32547146)
- kukoamine B inhibits the reaction [[[Dietary Fats co-treated with Fructose] affects regulation of cholesterol metabolic process] which results in increased abundance of Cholesterol], in Serum (PMID 32547146)
- kukoamine B inhibits the reaction [[[Dietary Fats co-treated with Fructose] affects regulation of cholesterol metabolic process] which results in increased abundance of Cholesterol], in Liver (PMID 32547146)
- kukoamine B inhibits the reaction [[[Dietary Fats co-treated with Fructose] affects regulation of cholesterol metabolic process] which results in increased abundance of Cholesterol, LDL], in Serum (PMID 32547146)
- [Dietary Fats co-treated with Fructose] affects regulation of feeding behavior (PMID 34939712)
- [[Dietary Fats co-treated with Fructose] affects regulation of glucose metabolic process] which results in increased abundance of Blood Glucose, in Blood (PMID 32547146)
- [[Dietary Fats co-treated with Fructose] affects regulation of glucose metabolic process] which results in increased expression of INS1 protein, in Blood (PMID 32547146)
- kukoamine B inhibits the reaction [[[Dietary Fats co-treated with Fructose] affects regulation of glucose metabolic process] which results in increased abundance of Blood Glucose], in Blood (PMID 32547146)
- kukoamine B inhibits the reaction [[[Dietary Fats co-treated with Fructose] affects regulation of glucose metabolic process] which results in increased expression of INS1 protein], in Blood (PMID 32547146)
- Dietary Fats promotes the reaction [Permethrin affects regulation of heart rate], in Cardiovascular System (PMID 34224971)
- Dietary Fats results in decreased regulation of insulin secretion involved in cellular response to glucose stimulus, in Serum (PMID 25228148)
- Resveratrol inhibits the reaction [Dietary Fats results in decreased regulation of insulin secretion involved in cellular response to glucose stimulus], in Serum (PMID 25228148)
- Dietary Fats affects regulation of lipid biosynthetic process, in Liver, Cell Line (PMID 24633463)
- Resveratrol inhibits the reaction [Dietary Fats affects regulation of lipid biosynthetic process], in Liver, Cell Line (PMID 24633463)
- Resveratrol metabolite inhibits the reaction [Dietary Fats affects regulation of lipid biosynthetic process], in Liver, Cell Line (PMID 24633463)
- Atorvastatin inhibits the reaction [[Dietary Fats co-treated with Ergocalciferols] affects regulation of lipid metabolic process], in Blood, Serum (PMID 38213245)
- [Dietary Fats affects regulation of lipid metabolic process] which results in increased abundance of Cholesterol, in Serum (PMID 33262480)
- [Dietary Fats affects regulation of lipid metabolic process] which results in increased abundance of Cholesterol, LDL, in Serum (PMID 33262480)
- [Dietary Fats affects regulation of lipid metabolic process] which results in increased abundance of Triglycerides, in Serum (PMID 33262480)
- [Dietary Fats co-treated with Ergocalciferols] affects regulation of lipid metabolic process, in Aorta, Abdominal (PMID 38213245)
- nuciferine inhibits the reaction [[Dietary Fats affects regulation of lipid metabolic process] which results in increased abundance of Cholesterol], in Serum (PMID 33262480)
- nuciferine inhibits the reaction [[Dietary Fats affects regulation of lipid metabolic process] which results in increased abundance of Cholesterol, LDL], in Serum (PMID 33262480)
- nuciferine inhibits the reaction [[Dietary Fats affects regulation of lipid metabolic process] which results in increased abundance of Triglycerides], in Serum (PMID 33262480)
- Simvastatin inhibits the reaction [[Dietary Fats affects regulation of lipid metabolic process] which results in increased abundance of Cholesterol], in Serum (PMID 33262480)
- Simvastatin inhibits the reaction [[Dietary Fats affects regulation of lipid metabolic process] which results in increased abundance of Cholesterol, LDL], in Serum (PMID 33262480)
- Simvastatin inhibits the reaction [[Dietary Fats affects regulation of lipid metabolic process] which results in increased abundance of Triglycerides], in Serum (PMID 33262480)
- [sodium arsenite co-treated with Dietary Fats] affects regulation of lipid metabolic process, in Blood, Serum (PMID 38042275)
- Taohong Siwu decoction II inhibits the reaction [[Dietary Fats co-treated with Ergocalciferols] affects regulation of lipid metabolic process], in Blood, Serum (PMID 38213245)
- dapagliflozin inhibits the reaction [Dietary Fats affects regulation of mitochondrial membrane potential], in Brain, Mitochondria (PMID 28807765)
- Dietary Fats affects regulation of mitochondrial membrane potential, in Brain, Mitochondria (PMID 28807765)
- Dietary Fats affects regulation of mitochondrial membrane potential, in Kidney, Mitochondria (PMID 39828067)
- Dietary Fats affects regulation of mitochondrial membrane potential, in Heart, Mitochondria (PMID 39265715)
- [Vildagliptin co-treated with dapagliflozin] inhibits the reaction [Dietary Fats affects regulation of mitochondrial membrane potential], in Brain, Mitochondria (PMID 28807765)
- Vildagliptin inhibits the reaction [Dietary Fats affects regulation of mitochondrial membrane potential], in Brain, Mitochondria (PMID 28807765)
- bisphenol A affects [Dietary Fats affects regulation of triglyceride metabolic process], in Blood, Serum (PMID 35945320)
- Dietary Fats affects regulation of triglyceride metabolic process, in Blood, Serum (PMID 35945320)
- [[Dietary Fats co-treated with Fructose] affects regulation of triglyceride metabolic process] which results in increased abundance of Triglycerides, in Serum (PMID 32547146)
- [[Dietary Fats co-treated with Fructose] affects regulation of triglyceride metabolic process] which results in increased abundance of Triglycerides, in Liver (PMID 32547146)
- kukoamine B inhibits the reaction [[[Dietary Fats co-treated with Fructose] affects regulation of triglyceride metabolic process] which results in increased abundance of Triglycerides], in Serum (PMID 32547146)
- kukoamine B inhibits the reaction [[[Dietary Fats co-treated with Fructose] affects regulation of triglyceride metabolic process] which results in increased abundance of Triglycerides], in Liver (PMID 32547146)
- Bilirubin inhibits the reaction [[Streptozocin co-treated with Dietary Fats] affects regulation of urine volume], in Urine (PMID 37054934)
- [Streptozocin co-treated with Dietary Fats] affects regulation of urine volume, in Urine (PMID 37054934)
- Dietary Fats results in increased response to bisphenol A, in Cardiovascular System (PMID 31489946)
- [Dichlorodiphenyl Dichloroethylene results in decreased response to dietary excess] which affects the susceptibility to Dietary Fats, in Serum (PMID 31022254)
- [Dichlorodiphenyl Dichloroethylene results in decreased response to dietary excess] which affects the susceptibility to Dietary Fats, in Liver (PMID 31022254)
- 2,4,6-triphenyl-1,3-dioxane inhibits the reaction [Dietary Fats results in decreased response to insulin], in Blood (PMID 23231652)
- 4-(4,6-diphenyl-1,3-dioxan-2-yl)-N,N-dimethylaniline inhibits the reaction [Dietary Fats results in decreased response to insulin], in Blood (PMID 23231652)
- Dietary Fats results in decreased response to insulin, in Blood (PMID 23231652)
- [Streptozocin co-treated with Niacinamide co-treated with Dietary Fats] results in decreased response to insulin, in Liver (PMID 25849131)
- [2,2',4,4'-tetrabromodiphenyl ether results in increased response to lipid] which results in increased susceptibility to Dietary Fats, in Liver (PMID 28300557)
- [2,2',4,4'-tetrabromodiphenyl ether results in increased response to lipid] which results in increased susceptibility to Dietary Fats, in Testis (PMID 28300557)
- [Genistein results in decreased response to lipid] which results in decreased susceptibility to Dietary Fats, in Tissues (PMID 27171397)
